Pathway figure: Summary of processes known or proposed to involve BSH
Paper: Bacillithiol, a New Player in Bacterial Redox Homeostasis. John D. Helmann. Antioxid Redox Signal. 2011 Jul 1;15(1):123-133. PMC3110096, F6

Caption: Summary of processes known or proposed to involve BSH. BSH is known or predicted to participate in numerous aspects of cellular redox chemistry, including (clockwise from top): (i) the formation of mixed disulfides with OhrR in response to organic peroxides (in addition to other OhrR oxidation products); (ii) the NADH-dependent reduction of SNO compounds (which can generate BSNO by transnitrosylation), perhaps mediated by AdhA; (iii) BST-dependent detoxification including, as an example, the FosB-dependent inactivation of fosfomycin (conjugation products may then be processed by Bca); (iv) detoxification of methylglyoxal (MG) by formation and degradation of the MG conjugate by glyoxylases I and II (Glx I,II); (v) detoxification of formaldehyde (FA) mediated by AdhA; (vi) detoxification of selenite may involve Brx-like proteins in a pathway analogous to that observed with GSH; (vii) reduction of oxidized BSSB by a protein (perhaps YpdA) analogous to glutathione reductase; and (viii) reversible chelation of intracellular metal ions (Mn+) by BSH.
